MNXR111890: reaction in the MetaNetX namespace

Reaction: 2-Ethylidene-1,5-dimethyl-3,3-diphenylpyrrolidine (MNXM741781) = 6-(dimethylamino)-4,4-diphenylheptan-3-one (MNXM93583)
Not balanced or not checked.
Compounds:
- 2-Ethylidene-1,5-dimethyl-3,3-diphenylpyrrolidine (MNXM741781; chebi:80645), C20H23N, charge 0, SMILES C/C=C1/N(C)C(C)CC1(C1=CC=CC=C1)C1=CC=CC=C1
- 6-(dimethylamino)-4,4-diphenylheptan-3-one (MNXM93583; chebi:167309), C21H27NO, charge 0, SMILES CCC(=O)C(CC(C)N(C)C)(C1=CC=CC=C1)C1=CC=CC=C1
EC numbers: 1.14.14.-

The same reaction in each source database:
- KEGG R08339: Methadone <=> 2-Ethylidene-1,5-dimethyl-3,3-diphenylpyrrolidine
- ModelSEED rxn39893: Methadone = 2-Ethylidene-1,5-dimethyl-3,3-diphenylpyrrolidine
